Regulon: spoVT regulon
Species: Bacillus subtilis 168
Database: SubtiWiki
Description: transcriptional regulator
Regulator gene: transcriptional regulator of sporulation / germination
Function: regulation of forespore gene expression
Locus: BSU_00560

Activated targets (16):
- spoIVB (BSU_24230), serine protease
Operon spoVAA-spoVAB-spoVAC-spoVAD-spoVAEB-spoVAEA-spoVAF-lysA
  - spoVAA (BSU_23440), unknown
  - spoVAB (BSU_23430), unknown
  - spoVAC (BSU_23420), subunit of dipicolinate uptake complex
  - spoVAD (BSU_23410), binding protein for DPA
  - spoVAEB (BSU_23402), spore germinant protein
  - spoVAEA (BSU_23401), stage V sporulation germinant protein
  - spoVAF (BSU_23390), part of the SpoVAF-[a protein] heteromeric ion channel
  - lysA (BSU_23380), diaminopimelate decarboxylase
- yteA (BSU_30840), sporulation protein
- sspB (BSU_09750), small acid-soluble spore protein (major beta-type SASP)
Operon ykoV-ligD
  - ykoV (BSU_13410), DNA-end-binding protein Ku
  - ligD (BSU_13400), DNA repair polymerase/ ligase
- sspD (BSU_13470), small acid-soluble spore protein (minor alpha/beta-type SASP)
- ylyA (BSU_15440), modulator of SigG-containing RNA polymerase
- sspA (BSU_29570), small acid-soluble spore protein (major alpha-type SASP)

Repressed targets (21):
- nrnB (BSU_18200), sporulation-specific 3′-5′ exonuclease
Operon ykoS-ykoT
  - ykoS (BSU_13380), unknown
  - ykoT (BSU_13390), unknown
Operon gerKA-gerKC-gerKB
  - gerKA (BSU_03700), part of the putative nutrient-gated GerKA-GerKB-GerKC ion channel
  - gerKC (BSU_03710), part of the putative nutrient-gated GerKA-GerKB-GerKC ion channel
  - gerKB (BSU_03720), part of the putative nutrient-gated GerKA-GerKB-GerKC ion channel
Operon tepA-ylzJ
  - tepA (BSU_16790), translocation-enhancing protein TepA
  - ylzJ (BSU_16799), germination protein
Operon glcU-gdh
  - glcU (BSU_03920), unknown
  - gdh (BSU_03930), glucose 1-dehydrogenase (NAD)
Operon yqjB-yqjC
  - yqjB (BSU_23940), putative L,D-transpeptidase
  - yqjC (BSU_23930), unknown
Operon fabL-sspE
  - fabL (BSU_08650), enoyl-acyl carrier protein reductase
  - sspE (BSU_08660), small acid-soluble spore protein (major gamma-type SASP)
Operon csgA-ybxH
  - csgA (BSU_02070), unknown
  - ybxH (BSU_02080), sporulation protein
Operon gpr-spoIIP
  - gpr (BSU_25540), germination protease (degradation of SASPs)
  - spoIIP (BSU_25530), cell wall hydrolase
Operon gerAA-gerAB-gerAC
  - gerAA (BSU_33050), part of the nutrient-gated GerAA-GerAB-GerAC ion channel
  - gerAB (BSU_33060), alanine sensor of the nutrient-gated GerAA-GerAB-GerAC ion channel
  - gerAC (BSU_33070), part of the nutrient-gated GerAA-GerAB-GerAC ion channel
